EC 4.1.1.87: malonyl-[malonate decarboxylase] decarboxylase

Other names: malonyl-S-ACP decarboxylase; malonyl-S-acyl-carrier protein decarboxylase
Class: Lyases (EC 4.-.-.-) > Carbon-carbon lyases (EC 4.1.-.-) > Carboxy-lyases (EC 4.1.1.-)
Reaction catalysed:
- malonyl-[ACP] + H(+) = acetyl-[ACP] + CO2
Rhea reactions: malonyl-[ACP] + H(+) = acetyl-[ACP] + CO2 (RHEA:24460)
Comments:
- This enzyme comprises the beta and gamma subunits of EC 4.1.1.88 but is not present in EC 7.2.4.4.
- It follows on from EC 2.3.1.187 and results in the regeneration of the acetylated form of the acyl-carrier-protein subunit of malonate decarboxylase.
- The carboxy group is lost with retention of configuration.
Pathways recorded on its proteins:
- Antibiotic biosynthesis; bacillaene biosynthesis (1)

Swiss-Prot proteins (1 in 1 organisms):
- Bacillus subtilis (strain 168): pksF (P40804)
